Organism: Mus musculus
Source: CORUM 5.0

Subunits:
1. Adra1d
2. Snta1

Complex: Adra1d-Snta1 complex